lncRNA: CHRF
Species: Homo sapiens
Database: OmniPath curated lncRNA targets

Targets, direction not stated (1):
- MYD88 (MYD88 innate immune signal transduction adaptor): ncRDeathDB; PMID 24557880
